Enzyme: Ntrk2
Species: Rattus norvegicus
Database: iPTMnet
Note: the organism is that of the substrates

Substrates (phosphorylation sites) (1):
- Ntrk2 (neurotrophic receptor tyrosine kinase 2): Y701 (UniProt); Y705 (UniProt); Y706 (UniProt); Y816 (UniProt); PMID 8106527
